Causal activity model. Organism: Danio rerio.

1. activity of nwk [PMID 39353358]
   is causally upstream of or within regulation of eating behavior [PMID 39353358]

Gene products: nwk

Model: Regulation of eating behavior enabled by nwk Drer